Curated chemical-gene interactions, Comparative Toxicogenomics Database
Organism: Rattus norvegicus

The compound results in increased phosphorylation of protein:
- Src (PMID 23298284)

Interactions in context:
- the compound inhibits the reaction [Streptozocin results in increased activity of PAH protein] (PMID 11055810)
- the compound inhibits the reaction [Streptozocin results in increased expression of PAH mRNA] (PMID 11055810)

Compound: peroxovanadate (MeSH C069276)
